Glycan: (Gal)2 (Glc)1 (LFuc)1 (Cer)1
KEGG glycan G06979

Properties:
Mass: 632.6 (Cer)
Composition: (Gal)2 (Glc)1 (LFuc)1 (Cer)1

Classification:
Lipids > SP  Sphingolipids > SP05 Neutral glycosphingolipids > SP0506 Galalpha1-3Galbeta1-4Glc- (Isoglobo series)

Cross-references:
CCSD
GlyTouCan: G16363CS
LIPIDMAPS: LMSP0506AA00
JCGGDB: JCGG-STR028783
LipidBank: GSG1159
